Ortholog: iron(III)-salmochelin esterase
KEGG ortholog K23723
Symbol: iroD
EC: 3.1.1.109
